A biochemical reaction

Equation:
N-Feruloylglycine + H2O <=> Ferulate + Glycine

Compounds:
* H2O (C00001, H2O)
* Glycine (C00037, C2H5NO2)
* Ferulate (C01494, C10H10O4)
* N-Feruloylglycine (C02564, C12H13NO5)

Substrate-product pairs:
* Glycine / N-Feruloylglycine (RC00096)
* Ferulate / N-Feruloylglycine (RC00957)

This reaction is N-feruloylglycine amidohydrolase.
KEGG reaction R03579

Enzymes:
* N-feruloylglycine deacylase (EC 3.5.1.71)

Cross-references:
* RHEA: 10487
